A drug

Efficacy
  Intestinal regulator

This drug is Spore forming lactic acid bacteria.
KEGG drug D04352
Also called: Lacbon (TN)

Classification
  Anatomical Therapeutic Chemical (ATC) classification > A ALIMENTARY TRACT AND METABOLISM > A07 ANTIDIARRHEALS, INTESTINAL ANTIINFLAMMATORY/ANTIINFECTIVE AGENTS > A07F ANTIDIARRHEAL MICROORGANISMS > A07FA Antidiarrheal microorganisms > A07FA01 Lactic acid producing organisms
  Classification of Japanese OTC drugs > Agents for digestive organs > 12 Intestinal regulators
  Risk category of Japanese OTC drugs > Third-class OTC drugs > Inorganic and organic chemicals > Spore forming lactic acid bacteria
  Risk category of Japanese OTC drugs > Third-class OTC drugs > Inorganic and organic chemicals > Lacbon

Comment
  ATC code: A07FA01
  Chemical structure group: DG00101
  Product (DG00101): D04345<JP>

Cross-references
  PubChem: 17398071
